MYOM1 (myomesin 1)
Homo sapiens, CollecTRI2

Regulator class: other regulator or complex
Content: signed links from curated resources and from text mining of abstracts (ExTRI2); counts in brackets are statements of an increase or a decrease

Activated targets (1):
- IGF1 (insulin like growth factor 1): GOA
